volatile benzenoid biosynthesis I (ester formation)

Organism: Arabidopsis thaliana
Source: AraCyc 15.0

Reaction steps:
1. benzyl alcohol + acetyl-CoA => benzyl acetate + coenzyme A (EC 2.3.1.224; RXN-6762)
   no enzyme is linked to this step in the database
2. benzyl alcohol + benzoyl-CoA => benzylbenzoate + coenzyme A (EC 2.3.1.196; RXN-6724)
   no enzyme is linked to this step in the database
3. S-adenosyl-L-methionine + salicylate => methylsalicylate + S-adenosyl-L-homocysteine (EC 2.1.1.274; RXN-6723)
   enzyme: S-adenosyl-L-methionine:salicylic acid carboxymethyltransferase, encoded by AT5G04380.3, AT2G14060.1, AT5G66430.1, AT5G04370.2, AT5G38020.1, AT3G21950.2; evidence: computational
   enzyme: S-adenosyl-L-methionine:benzoic acid-salicylic acid carboxymethyltransferase, encoded by AtBSMT1 (AT3G11480.1); activated by methyl jasmonate; Km S-adenosyl-L-methionine 67 µM, salicylate 16 µM; evidence: author statement, experimental, PMID 14617060. Note: The expression of the Arabidopsis thaliana gene At3g11480 was induced by both biotic and abiotic treatment and thought to be involved in plant defense mechanism by emitting volatile benzenoid esters. The cDNA clone of the gene was functionally expressed in E. coli and its functions as SAM:benzoic acid-salicylic acid carboxymethyltransferase (AtBSMT1) demonstrated [PMID 14617060]. The enzyme belongs to the SABATH family and its expression correlates perfectly with methylsalicylate emission when stress is applied to the plant. The enzyme is a homodimer of about 91 kDa. The pH optimum lies between 7 and 8.  AtBSMT1 is highly expressed in flowers but is also found at lower levels in leaves and stems. The catalytic efficiency of AtBSMT1 with salicylic acid was about 50% higher than with benzoic acid [PMID 14617060]. The strong expression of AtBSMT1 after wounding, alamethicin and methyl jasmonate treatment and Plutella xylostella herbivory supports the possible role of this enzyme in direct plant defense.
   enzyme: S-adenosylmethionine-dependent methyltransferase, encoded by AT4G36470.1; evidence: computational
4. S-adenosyl-L-methionine + benzoate => methyl benzoate + S-adenosyl-L-homocysteine (EC 2.1.1.273; RXN-6722)
   enzyme: S-adenosyl-L-methionine:benzoic acid-salicylic acid carboxymethyltransferase, encoded by AtBSMT1 (AT3G11480.1); activated by methyl jasmonate; Km S-adenosyl-L-methionine 67 µM, benzoate 65 µM; evidence: author statement, experimental, PMID 14617060. Note: The expression of the Arabidopsis thaliana gene At3g11480 was induced by both biotic and abiotic treatment and thought to be involved in plant defense mechanism by emitting volatile benzenoid esters. The cDNA clone of the gene was functionally expressed in E. coli and its functions as SAM:benzoic acid-salicylic acid carboxymethyltransferase (AtBSMT1) demonstrated [PMID 14617060]. The enzyme belongs to the SABATH family and its expression correlates perfectly with methylsalicylate emission when stress is applied to the plant. The enzyme is a homodimer of about 91 kDa. The pH optimum lies between 7 and 8.  AtBSMT1 is highly expressed in flowers but is also found at lower levels in leaves and stems. The catalytic efficiency of AtBSMT1 with salicylic acid was about 50% higher than with benzoic acid [PMID 14617060]. The strong expression of AtBSMT1 after wounding, alamethicin and methyl jasmonate treatment and Plutella xylostella herbivory supports the possible role of this enzyme in direct plant defense.
   enzyme: S-adenosyl-L-methionine:benzoic acid carboxymethyltransferase, encoded by AT5G04370.2, AT5G38020.1, AT3G21950.2, AT5G66430.1, AT5G04380.3, AT2G14060.1; evidence: computational

Genes (8): AT5G04380, AT2G14060, AT5G66430, BSMT1, NAMT1, AT5G38020, AT3G21950, AT4G36470

Identifier: PWY-4203
Pathway class: Volatile Benzenoid Biosynthesis
Evidence: author statement, experimental
References: PMID 15326281, 12732318, 9489012, 14617060, 12226525

Summary:
General information: A broad variety of volatile ester compounds have been found to constitute components of complex cocktails in numerous plants emitted to serve in both reproductive and vegetative processes. More than 1.000 low-molecular-weight organic compounds have been identified to date [PMID 15326281], most of them components of floral scents. The flower volatiles function as pollinator attractants but may also be involved in defense mechanism, such as airborne signals to attract natural predators of herbivores [PMID 12732318], to directly repel herbivores or to activate defense-related genes in neighboring plants or healthy tissue in infected plants. 

Methylbenzoate, methylsalicylate, benzylbenzoate and benzylacetate are found and investigated in floral scents of Clarkia breweri and Arabidopsis thaliana. Together with cinnamoic esters, terpenoids, fatty acid derivatives, C5-branched compounds, and various nitrogen and sulfur containing compounds [PMID 15326281] benzenoid esters form the core of physiologically active volatiles in plants. Certain volatiles such as methylsalicylate and methyl jasmonate (jasmonic acid biosynthesis) are also thought to be involved in cell-to-cell signaling. 

Special information: The acetyl CoA:acetyl alcohol acetyltransferase (BEAT) catalyzes the formation of benzylacetate in Clarkia breweri which represents 20 to 40% of the total scent output of this plant. Two other major volatiles benzylbenzoate and methylsalicylate account for 5% each of the scent [PMID 9489012]. 

In Arabidopsis thaliana the emission of methylsalicylate and methylbenzoate has been observed as a response to biotic and abiotic stress. The enzyme(s) catalyzing those reactions SAMT (salicylic acid methyltransferase) and BAMT (benzoic acid methyltransferase) - together with the THeobromine synthase termed as SABATH family - represent a structural related group with no significant sequence similarity to other methyltransferases. The Arabidopsis thaliana gene AtBSMT1 and its ortholog in Arabidopsis lyrata (AlBSMT1) can use both substrates (salicylic acid, benzoic acid) but express different substrate affinities [PMID 14617060].

Benzoyl-coenzyme A (CoA):benzyl alcohol benzoyl transferase (BEBT) identified from Clarkia breweri catalyzes the formation of benzylbenzoate (a major volatile) with a broader substrate specificity towards other alcohols and acetyl CoAs. Interestingly, the most similar protein to BEBT found in Arabidopsis does not accept benzoyl CoA but catalyzes the formation of cis-3-hexen-1-yl acetate, another green-leaf volatile using acetyl CoA as substrate [PMID 12226525].
